Reaction: Thiomethyl-sulphoxide-acetaminophen-sulphate [side 1] = Thiomethyl-sulphoxide-acetaminophen-sulphate [side 2]
Mass and charge balanced. Transport between compartments.
Compounds:
- Thiomethyl-sulphoxide-acetaminophen-sulphate (MNXM744956; biggM:tsacmsul), C9H11NO6S2, charge 0, SMILES CC(=O)NC1=CC(S(C)=O)=C(OS(=O)(=O)O)C=C1

The same reaction in each source database:
- BiGG: Thiomethyl-sulphoxide-acetaminophen-sulphate [model boundary] = Thiomethyl-sulphoxide-acetaminophen-sulphate [extracellular]

Names: Exchange reaction for thiomethyl-sulphoxide-acetaminophen-sulphate in hepatic vein

Source identifiers: BiGG EX_tsacmsul_e
MetaNetX MNXR157195
